Organism: Homo sapiens
Location: Membrane; Multi-pass membrane protein
General function: Involved in cell communication
Specific function: Rapidly transports Ca(2+) during excitation-contraction coupling. Ca(2+) is extruded from the cell during relaxation so as to prevent overloading of intracellular stores
Domains: Calx-beta (PF03160), Na_Ca_ex (PF01699)

## Associated metabolites
Calcium; Sodium

## Gene Ontology
Component: integral to membrane; intrinsic to membrane; membrane part; membrane; cell part
Function: calcium:sodium antiporter activity; transmembrane transporter activity; substrate-specific transmembrane transporter activity; calcium:cation antiporter activity; cation:cation antiporter activity; ion transmembrane transporter activity; cation transmembrane transporter activity; solute:cation antiporter activity; transporter activity
Process: cellular process; transmembrane transport; ion transport; cation transport; transport; establishment of localization; cell communication; di-, tri-valent inorganic cation transport; divalent metal ion transport; calcium ion transport

## References
PMID 14702039, PMID 10470851

Protein: Sodium/calcium exchanger 2 (gene SLC8A2, UniProt Q9UPR5, HMDBP03171, locus 19q13.3); also called Na(+)/Ca(2+)-exchange protein 2